HRAS (v-Ha-ras Harvey rat sarcoma viral oncogene homolog)
Signalling relations curated in SPIKE. Organism: Homo sapiens.

- Member of: Ras GTPases (family)
- Upstream: ZDHHC9 activates (+) HRAS. modified by palmitoylation [Arozarena 2011, PMID 21779492]
- Upstream: SOS1 activates (+) HRAS. Extracted automatically from Kegg XML filespath:hsa04510
- Upstream: NF1 activates (+) the regulation of GDP-Ras by GTP-Ras, acting on HRAS [Nasir-ud-Din 2009, PMID 19718661]
- Upstream: GRB2-SOS1/2 activates (+) HRAS [Cobb 1999, PMID 10354710]
- Upstream: TP53 activates (+) HRAS by transcription regulation. Automated transfer [Riley 2008, PMID 18431400]
- Upstream: SRC activates (+) HRAS [Levi 1998, PMID 9626657]
- Downstream: HRAS activates (+) TIAM1 by physical interaction [Karnoub 2008, PMID 18568040] [Lambert 2002, PMID 12134164]
- Downstream: HRAS activates (+) PLCE1 by physical interaction [Kelley 2001, PMID 11179219] [Song 2001, PMID 11022048]
- Downstream: HRAS activates (+) SHC1 [Naor 2007, PMID 17138645]
- Downstream: HRAS activates (+) RAF [Seger 1995, PMID 7601337]
- Interacts with: AFDN (Y2H) [PMID 17145710]; ARAF (Y2H) [PMID 17145710]; SHOC2 (Y2H) [PMID 17145710]; ABL2 (Y2H) [PMID 15886098, 17145710]; MAPK8 (IP) [PMID 16713569]; BRAF (Y2H) [PMID 17145710]; RIN1 (Y2H) [PMID 15886098, 17145710]; SRC [PMID 12695509]; SOS1 (IP) [PMID 9447984, 16713569]; CAV1 [PMID 8621645]; PIK3CG (Y2H) [PMID 17145710]; PIK3R1 (IP) [PMID 16713569]; BRAP (Y2H) [PMID 17145710]; RGL2 (Y2H) [PMID 20936779]; RALGDS (Y2H) [PMID 8550624, 17145710]; RASA1 (IP) [PMID 16713569]; RALA [PMID 19222999]; RAF1 (Y2H) [PMID 7523381, 8332187, 17145710]; FYN [PMID 12695509]; GRB2 (IP) [PMID 16713569]; RGL1 (Y2H) [PMID 17145710]; RASSF5 (Y2H) [PMID 9488663, 17145710, 18596699]; VAV1 (IP) [PMID 16713569]; RASSF1 (Y2H) [PMID 10998413, 17145710, 18596699]